Organism: Homo sapiens

Complexes listed under this subunit:
- [this subunit] x2 [PDB; PDB:7lgc]

Subunit: MOAP1